Organism: Homo sapiens

Regulation collected from pathway and interaction resources:
- MAPK8 (Mitogen-activated protein kinase 8) activates [this gene product] [PhosphoSite, SIGNOR; PMID 28092672]
- AR (Androgen receptor) regulates transcription of [this gene product] [HTRIdb; PMID 20610535]
- OLIG2 (Oligodendrocyte transcription factor 2) represses transcription of [this gene product] [Pavlidis2021; PMID 17951409]
- Phosphorylation at Ser455 by MAPK8 [PhosphoSite, SIGNOR; PMID 28092672]
- Binding partners, no direction known: SH3GL1 [HPRD, HuRI, SPIKE; PMID 15944398]

Intercellular roles and location: intracellular

Target: ARHGAP8
Identifier: P85298
Protein name: Rho GTPase-activating protein 8